Relations of Homo sapiens DCUN1D2 in Comparative Toxicogenomics Database, through Pathway Commons
Gene-to-gene relations here were derived automatically, often by joining two papers through a shared chemical. They need not mean that one gene acts on the other.

DCUN1D2 is affected by 4,4'-sulfonyldiphenol [PMID 31601247]; CGP 52608 [PMID 28238834]; Resveratrol [PMID 23557933]; aflatoxin B1 [PMID 27153756]; all-trans-retinoic acid [PMID 33167477]; bisphenol A [PMID 31601247]; cyclosporin A [PMID 20106945]; doxorubicin [PMID 29803840]; methyl methanesulfonate [PMID 23649840]; quercetin [PMID 21632981]; silicon dioxide [PMID 25351596].
DCUN1D2 is in a complex with RORA.